vpr
Bacillus subtilis 168, DBTBS 4.1

Genes
Genes Synonyms Direction Genome position Function COG ID
vpr ipa-45r + 3907844..3910264 COG1404O

Operon evidence: Northern blotting (2.5 kb transcript)
Reference: Sloma A, et al (1991), Presecan E, et al. (1997), Allenby NE, et al. (2005)

Promoters

Binding factor Regulation Location Absolute position Binding seq.(cis-element) Experimental evidence
LexA Negative ND 3907649..3907672 GTATACGAACGTATATTCCTAACT Au N, et al. (2005): GS
PhoP Positive ND ND ND Allenby NE, et al. (2005): DB AR NB

Terminator

Terminator sequence Absolute position Position from stop codon Free energy [kcal/mol] Downstream of
AAAAAGCCCTGCCGATTCGGCAGGGCTTTTTAAAGATCAGT
     >>>>>>>>>   <<<<<<<<<
3910271..3910291
7..27
-20.0
vpr
